Pathway figure: Global Gene Profiling of Spontaneous Hepatocellular Carcinoma in B6C3F1 Mice: Similarities in the Molecular Landscape with Human Liver Cancer.
Paper: Global Gene Profiling of Spontaneous Hepatocellular Carcinoma in B6C3F1 Mice: Similarities in the Molecular Landscape with Human Liver Cancer. Mark J. Hoenerhoff, et al. Toxicol Pathol. 2011 Jun;39(4):678-699. PMC4955670, Figure 6
Automatic matches of the figure's words to Homo sapiens gene names (unchecked): CCNB1, MAD2L1, PLK1, CCNA2, MCM6, CDC6, RHOC, AURKA, ROCK2, IGFBP1, CCND1, MAPK3, CCNB2, TGFA, TP53, STAT6, CDKN2B, CDK4, NFKB1, PTPN11, TFF3, CDK6, EGR1, CTNNB1, TSPAN8, SMAD3, TGIF1, TGFBR2, MDM2

Caption: A network produced by Ingenuity Pathway Analysis of spontaneous mouse hepatocellular carcinoma illustrating the interactome of growth factors and cell cycle mediators expressed in human hepatocellular carcinoma (red, upregulation; green, downregulation).
